A KEGG ortholog group

[Pathways]
* Cell cycle (map04110)
* Cell cycle - yeast (map04111)
* Meiosis - yeast (map04113)
* Chemical carcinogenesis - receptor activation (map05207)

[Diseases]
* Meier-Gorlin syndrome (H01889)

[Functional classification]
* KEGG Orthology (KO) > Brite Hierarchies > Protein families: genetic information processing > DNA replication proteins
* DNA replication proteins > Eukaryotic type > DNA Replication Initiation Factors > pre-RC (pre-replication complex)

The ortholog described above: cell division control protein 6
KEGG ortholog K02213
Symbol: CDC6

[Genes in model organisms]
* Homo sapiens (human): CDC6
* Mus musculus (house mouse): Cdc6
* Drosophila melanogaster (fruit fly): Cdc6
* Caenorhabditis elegans (nematode): cdc-6
* Saccharomyces cerevisiae (budding yeast): CDC6
* Arabidopsis thaliana (thale cress): AT1G07270, CDC6
* Rattus norvegicus (rat): Cdc6
* Danio rerio (zebrafish): cdc6
* Schizosaccharomyces pombe (fission yeast): cdc18
* Oryza sativa japonica (Japanese rice): 4324832

[Cross-references]
* COG: COG1474

[References]
* Saha P et al. Human CDC6/Cdc18 associates with Orc1 and cyclin-cdk and is selectively eliminated from the nucleus at the onset of S phase. Mol Cell Biol 18:2758-67 (1998) PMID:9566895
* Murakami H et al. Maintenance of replication forks and the S-phase checkpoint by Cdc18p and Orp1p. Nat Cell Biol 4:384-8 (2002) doi:10.1038/ncb789
* Fernandez-Cid A et al. An ORC/Cdc6/MCM2-7 complex is formed in a multistep reaction to serve as a platform for MCM double-hexamer assembly. Mol Cell 50:577-88 (2013) doi:10.1016/j.molcel.2013.03.026
